slv (ZFIN:ZDB-GENE-080317-6)
GO-CAM causal activity model. Organism: Danio rerio.

Annotated activities:
- ZDB-GENE-080317-6 acts causally upstream of or within blood vessel remodeling [PMID 17531218]
- ZDB-GENE-080317-6 acts causally upstream of or within branching involved in blood vessel morphogenesis [PMID 17531218]